Caption: Ischemia-reperfusion inhibits multiple proteins regulating cap-dependent translation. The schematic diagram of proteins regulating signaling pathways controlling cap-dependent mRNA translation initiation and elongation. Ischemia-reperfusion inhibits cap-dependent translation initiation via inhibition of Akt-mTOR pathway and availability of 4E-BP1 to bind to and inhibit eIF4E association with eIF4G to form an active mRNA cap-binding complex (eIF4F). Ischemia-reperfusion also activates endoplasmic reticulum (ER) stress via eIF2α, which inhibits cap-dependent translation initiation. ATF4 and GADD34, each downstream components of eIF2α, are proteins involved in recovery from cell stress and are upregulated during ischemia and provide inhibitory feedback onto eIF2α. Alterations due to ischemia/reperfusion (I/R) additionally stimulate mRNA for all three isoforms of eIF4G. Together, these data may potentially provide some insight into the dramatic quadriceps atrophy (−12%) occurring within 2 wk post-TKA.
Paper: Proteins regulating cap-dependent translation are downregulated during total knee arthroplasty. Stephen M. Ratchford, et al. Am J Physiol Regul Integr Comp Physiol. 2012 Mar 15;302(6):R702-R711. PMC3774490, F8
Pathway figure: Ischemia-reperfusion inhibits multiple proteins regulating cap-dependent translation
